Enzyme class EC 3.1.2.-: Hydrolases > Acting on ester bonds > Thiolester hydrolases

Members:

- EC 3.1.2.1: acetyl-CoA hydrolase. acetyl-CoA + H2O = acetate + CoA + H(+)
- EC 3.1.2.2: palmitoyl-CoA hydrolase. hexadecanoyl-CoA + H2O = hexadecanoate + CoA + H(+)
- EC 3.1.2.3: succinyl-CoA hydrolase. succinyl-CoA + H2O = succinate + CoA + H(+)
- EC 3.1.2.4: 3-hydroxyisobutyryl-CoA hydrolase. 3-hydroxy-2-methylpropanoyl-CoA + H2O = 3-hydroxy-2-methylpropanoate + CoA + H(+)
- EC 3.1.2.5: hydroxymethylglutaryl-CoA hydrolase. (3S)-3-hydroxy-3-methylglutaryl-CoA + H2O = 3-hydroxy-3-methylglutarate + CoA + H(+)
- EC 3.1.2.6: hydroxyacylglutathione hydrolase. an S-(2-hydroxyacyl)glutathione + H2O = a 2-hydroxy carboxylate + glutathione + H(+)
- EC 3.1.2.7: glutathione thiolesterase. an S-acylglutathione + H2O = a carboxylate + glutathione + H(+)
- EC 3.1.2.8: Transferred entry: 3.1.2.6 (hydroxyacylglutathione hydrolase)
- EC 3.1.2.9: Deleted entry
- EC 3.1.2.10: formyl-CoA hydrolase. formyl-CoA + H2O = formate + CoA + H(+)
- EC 3.1.2.11: acetoacetyl-CoA hydrolase. acetoacetyl-CoA + H2O = acetoacetate + CoA + H(+)
- EC 3.1.2.12: S-formylglutathione hydrolase. S-formylglutathione + H2O = formate + glutathione + H(+)
- EC 3.1.2.13: S-succinylglutathione hydrolase. S-succinylglutathione + H2O = glutathione + succinate + H(+)
- EC 3.1.2.14: oleoyl-[acyl-carrier-protein] hydrolase. (9Z)-octadecenoyl-[ACP] + H2O = (9Z)-octadecenoate + holo-[ACP] + H(+)
- EC 3.1.2.15: Deleted entry
- EC 3.1.2.16: citrate-lyase deacetylase. acetyl-[citrate lyase ACP] + H2O = holo-[citrate lyase ACP] + acetate + H(+)
- EC 3.1.2.17: (S)-methylmalonyl-CoA hydrolase. (S)-methylmalonyl-CoA + H2O = methylmalonate + CoA + H(+)
- EC 3.1.2.18: ADP-dependent short-chain-acyl-CoA hydrolase. a short-chain fatty acyl-CoA + H2O = a short-chain fatty acid + CoA + H(+)
- EC 3.1.2.19: ADP-dependent medium-chain-acyl-CoA hydrolase. a medium-chain fatty acyl-CoA + H2O = a medium-chain fatty acid + CoA + H(+)
- EC 3.1.2.20: acyl-CoA hydrolase. a fatty acyl-CoA + H2O = a fatty acid + CoA + H(+)
- EC 3.1.2.21: dodecanoyl-[acyl-carrier-protein] hydrolase. dodecanoyl-[ACP] + H2O = dodecanoate + holo-[ACP] + H(+)
- EC 3.1.2.22: palmitoyl-protein hydrolase. S-hexadecanoyl-L-cysteinyl-[protein] + H2O = L-cysteinyl-[protein] + hexadecanoate + H(+)
- EC 3.1.2.23: 4-hydroxybenzoyl-CoA thioesterase. 4-hydroxybenzoyl-CoA + H2O = 4-hydroxybenzoate + CoA + H(+)
- EC 3.1.2.24: Transferred entry: 3.13.1.3 (2'-hydroxybiphenyl-2-sulfinate desulfinase)
- EC 3.1.2.25: phenylacetyl-CoA hydrolase. phenylglyoxylyl-CoA + H2O = phenylglyoxylate + CoA + H(+)
- EC 3.1.2.26: Transferred entry: 2.8.3.25 (bile acid CoA-transferase)
- EC 3.1.2.27: choloyl-CoA hydrolase. choloyl-CoA + H2O = cholate + CoA + H(+)
- EC 3.1.2.28: 1,4-dihydroxy-2-naphthoyl-CoA hydrolase. 1,4-dihydroxy-2-naphthoyl-CoA + H2O = 1,4-dihydroxy-2-naphthoate + CoA + H(+)
- EC 3.1.2.29: fluoroacetyl-CoA thioesterase. fluoroacetyl-CoA + H2O = fluoroacetate + CoA + H(+)
- EC 3.1.2.30: (3S)-malyl-CoA thioesterase. (S)-malyl-CoA + H2O = (S)-malate + CoA + H(+)
- EC 3.1.2.31: dihydromonacolin L-[lovastatin nonaketide synthase] thioesterase. dihydromonacolin L-[lovastatin nonaketide synthase] + H2O = holo-[lovastatin nonaketide synthase] + dihydromonacolin L carboxylate + H(+)
- EC 3.1.2.32: 2-aminobenzoylacetyl-CoA thioesterase. (2-aminobenzoyl)acetyl-CoA + H2O = (2-aminobenzoyl)acetate + CoA + H(+)
- EC 3.1.2.33: betainyl-CoA thioesterase. N,N,N-trimethylglycyl-CoA + H2O = glycine betaine + CoA + H(+)
- EC 3.1.2.34: atrochrysone-2-carbonyl-[acyl-carrier protein] thioesterase. (3R)-atrochrysone 2-carbonyl-[ACP] + H2O = (3R)-atrochrysone 2-carboxylate + holo-[ACP] + H(+)
- EC 3.1.2.35: 6-hydroxymusizin-2-carbonyl-[acyl-carrier protein] thioesterase. 6-hydroxymusizin-2-carbonyl-[acyl-carrier protein] + H2O = 6-hydroxymusizin + CO2 + [acyl carrier protein]
- EC 3.1.2.n1: Transferred entry: 3.1.2.28 (1,4-dihydroxy-2-naphthoyl-CoA hydrolase)
- EC 3.1.2.n2: Transferred entry: 3.1.2.30 ((3S)-malyl-CoA thioesterase)
